NOP2 (NOP2 nucleolar protein homolog (yeast))
Signalling relations curated in SPIKE. Organism: Homo sapiens.

Interacts with: TOP1 (Y2H) [PMID 17145710]; MAP3K1 (Y2H) [PMID 14743216, 17145710]